PPP1R10: pathway-derived functional interactions
Reactome functional interaction network. Organism: Homo sapiens.

PPP1R10 is acted on by [expression control] EP300, MYC, TAF1.